PP-Dol(-a1)GlcNAc(4-b1)GlcNAc(4-b1)Man(3-a1)Man (cpd30301) in ModelSEED biochemistry

Formed in:
- GDP-mannose + PP-Dol(-a1)GlcNAc(4-b1)GlcNAc(4-b1)Man <=> GDP + H+ + PP-Dol(-a1)GlcNAc(4-b1)GlcNAc(4-b1)Man(3-a1)Man (rxn35297)
Consumed in:
- GDP-mannose + PP-Dol(-a1)GlcNAc(4-b1)GlcNAc(4-b1)Man(3-a1)Man <=> GDP + H+ + PP-Dol(-a1)GlcNAc(4-b1)GlcNAc(4-b1)Man[(6-a1)Man](3-a1)Man (rxn35298)